# Rugosal A
KEGG compound C09717
Also called: Rugosal

Properties
Formula: C15H22O4
Exact mass: 266.1518
Mol weight: 266.33

Classification
Phytochemical compounds > Terpenoids > Sesquiterpenoids (C15) > Others

Cross-references
CAS: 121387-05-1
PubChem: 11905
KNApSAcK: C00003180
NIKKAJI: J282.872C
